Organism: Homo sapiens

Regulation collected from pathway and interaction resources:
REST (RE1-silencing transcription factor) represses transcription of [this gene product] [ExTRI, NTNU.Curated, PAZAR, TFactS, TRRUST, DoRothEA confidence D; PMID 12220737, 17709376, 19246391, 21671725]
NFKB1 complex induces transcription of [this gene product] [ExTRI, TFactS; PMID 15917399, 17709376, 18316470]
NFKB1+NFKB2 complex induces transcription of [this gene product] [ExTRI, TFactS; PMID 15917399, 17709376, 18316470]
NFKB1+REL complex induces transcription of [this gene product] [ExTRI, TFactS; PMID 15917399, 17709376, 18316470]
NFKB1+RELA complex induces transcription of [this gene product] [ExTRI, TFactS; PMID 15917399, 17709376, 18316470]
NFKB1+RELB complex induces transcription of [this gene product] [ExTRI, TFactS; PMID 15917399, 17709376, 18316470]
NFKB2 complex induces transcription of [this gene product] [ExTRI, TFactS; PMID 15917399, 17709376, 18316470]
NFKB2+REL complex induces transcription of [this gene product] [ExTRI, TFactS; PMID 15917399, 17709376, 18316470]
NFKB2+RELA complex induces transcription of [this gene product] [ExTRI, TFactS; PMID 15917399, 17709376, 18316470]
NFKB2+RELB complex induces transcription of [this gene product] [ExTRI, TFactS; PMID 15917399, 17709376, 18316470]
REL complex induces transcription of [this gene product] [ExTRI, TFactS; PMID 15917399, 17709376, 18316470]
RELA complex induces transcription of [this gene product] [ExTRI, TFactS; PMID 15917399, 17709376, 18316470]
RELA+RELB complex induces transcription of [this gene product] [ExTRI, TFactS; PMID 15917399, 17709376, 18316470]
RELB complex induces transcription of [this gene product] [ExTRI, TFactS; PMID 15917399, 17709376, 18316470]
REL+RELA complex induces transcription of [this gene product] [ExTRI, TFactS; PMID 15917399, 17709376, 18316470]
REL+RELB complex induces transcription of [this gene product] [ExTRI, TFactS; PMID 15917399, 17709376, 18316470]
NFKB1 (Nuclear factor NF-kappa-B p105 subunit) induces transcription of [this gene product] [PAZAR, TFactS; PMID 17277111, 17709376]
RELA (Transcription factor p65) induces transcription of [this gene product] [PAZAR, TFactS; PMID 17277111, 17709376]
USF1 (Upstream stimulatory factor 1) induces transcription of [this gene product] [ExTRI, NTNU.Curated; PMID 20690045, 7654175]
CREB1 (Cyclic AMP-responsive element-binding protein 1) induces transcription of [this gene product] [ExTRI, NTNU.Curated; PMID 16515544]
CREM (cAMP-responsive element modulator) regulates transcription of [this gene product] [PAZAR; PMID 11160316]
SP1 (Transcription factor Sp1) induces transcription of [this gene product] [ExTRI, NTNU.Curated, TFactS; PMID 7632730]
TFAP2A (Transcription factor AP-2-alpha) induces transcription of [this gene product] [ExTRI, NTNU.Curated; PMID 7632730]
hsa-miR-130a targets the mRNA of [this gene product] [miRTarBase; PMID 17855557]
hsa-miR-206 targets the mRNA of [this gene product] [miRTarBase, miRecords; PMID 17855557]
Binding partners, no direction known: BAG6 [HPRD, Lit-BM-17, SPIKE; PMID 16169070, 21900206, 16713569]

Intercellular roles and location: extracellular, intracellular, ligand, secreted
SIGNOR pathways: Oxytocin signaling

Target: TAC1
Identifier: P20366
Protein name: Protachykinin-1